Organism: Homo sapiens
Source: CollecTRI2
Regulator class: candidate transcription cofactor
Content: signed links from curated resources and from text mining of abstracts (ExTRI2); counts in brackets are statements of an increase or a decrease

Activated targets (16):
- TGFBR2 (transforming growth factor beta receptor 2): ExTRI2; PMID 12794834
- SOX2 (SRY-box transcription factor 2): ExTRI2 (3 up, 0 down); PMID 28436127, 22132941
- CAT (catalase): ExTRI2; PMID 10640750
- AKT1 (AKT serine/threonine kinase 1): ExTRI2 (3 up, 0 down); PMID 10318852, 8972214, 8754810
- NANOG (Nanog homeobox): ExTRI2 (3 up, 0 down); PMID 28436127, 22132941
- MIR34A (microRNA 34a): ExTRI2 (2 up, 0 down); PMID 31619517
- TP53 (tumor protein p53): ExTRI2; PMID 37448957
- POU5F1 (POU class 5 homeobox 1): ExTRI2 (5 up, 0 down); PMID 23088399, 28436127, 22132941, 28096337
- LGALS1 (galectin 1): ExTRI2; PMID 8264609
- HAVCR2 (hepatitis A virus cellular receptor 2): ExTRI2 (2 up, 0 down); PMID 37632835
- PIK3R1 (phosphoinositide-3-kinase regulatory subunit 1): ExTRI2; PMID 8650270
- COL1A2 (collagen type I alpha 2 chain): ExTRI2; PMID 14610066
- EP300 (EP300 lysine acetyltransferase): ExTRI2; PMID 25939381
- RPS6KB1 (ribosomal protein S6 kinase B1): ExTRI2; PMID 10409232
- MAPK8 (mitogen-activated protein kinase 8): ExTRI2; PMID 8754810
- CD274 (CD274 molecule): ExTRI2 (2 up, 0 down); PMID 37632835

Repressed targets (6):
- KLK3 (kallikrein related peptidase 3): ExTRI2; PMID 15031286
- AR (androgen receptor): ExTRI2 (0 up, 4 down); PMID 15031286
- UTRN (utrophin): ExTRI2 (0 up, 2 down); PMID 23239023
- NOS2 (nitric oxide synthase 2): ExTRI2 (1 up, 2 down); PMID 10788611, 10229863
- CHAF1A (chromatin assembly factor 1 subunit A): ExTRI2; PMID 33723056
- CXCL8 (C-X-C motif chemokine ligand 8): ExTRI2 (1 up, 2 down); PMID 30119675, 20953381

Targets with no sign in the literature, given a positive sign by the database's default rules (6):
- GATA2 (GATA binding protein 2): ExTRI2; PMID 21447833
- HIF1A (hypoxia inducible factor 1 subunit alpha): ExTRI2; PMID 25939381
- PAX6 (paired box 6): ExTRI2; PMID 10023680
- PIK3R2 (phosphoinositide-3-kinase regulatory subunit 2): ExTRI2; PMID 15542063
- SRSF7 (serine and arginine rich splicing factor 7): ExTRI2; PMID 12501247
- TAT (tyrosine aminotransferase): ExTRI2; PMID 11959860

Regulator: SART3 (spliceosome associated factor 3, U4/U6 recycling protein)
